myo-inositol biosynthesis

Organisms with evidence: Arabidopsis thaliana colInferred from experiment [Donahue10], Archaeoglobus fulgidus, Bacteroides thetaiotaomicron, Homo sapiens, Methanocaldococcus jannaschii, Mycobacterium smegmatis, Mycobacterium tuberculosis, Mycobacterium tuberculosis H37Rv, Novosphingobium aromaticivorans, Pantoea agglomerans, Pseudomonas syringae, Sulfolobus solfataricus, Thermotoga maritima, Thermotoga neapolitana
Source: MetaCyc

Identifier: PWY-2301
Pathway class: Cyclitol Biosynthesis
Expected taxonomic range: Eukaryota; Bacteria; Archaea
Key reactions: myo-inositol-3-phosphate monophosphatase
References: PMID 4552305, 20215587, 11544359, 10889206, 1848220, 844323, 14550537, 12220406

Summary:
Inositol is the generic name for 1,2,3,4,5,6-cyclohexanehexol. Epimerization of the six hydroxyl groups results in nine stereoisomers. myo-Inositol is the physiologically most common tereoisomer and is abundantly (but not universally) distributed throughout much of the biological system.

myo-Inositol is an essential polyol in eukaryotes, where its phospholipid derivative phosphatidylinositol (PI) is an important constituent of phospholipid membranes. PI is also cleaved by phospholipase C to generate inositol phosphate (IP) and diacyglycerol, both of which are central cell signalling molecules.

In prokaryotes inositol is not as widely spread as in eukaryotes. While it is commonly found in archaebacteria, where its derivatives serve an important role in osmotic protection at high temperatures [PMID 12220406], it is absent (or present in very low amounts) from most eubacteria, with the exception of the Actinomycetales group, which includes the streptomycetes, corynebacteria and mycobacteria. In these organisms a phosphorylated inositol is an intermediate in the synthesis of a major thiol called mycothiol [PMID 11544359]. Mycothiol is important in maintaining the redox balance in the cell, in protection from oxidative stress, and in cysteine storage. In addition, the corynebacteria and mycobacteria produce several cell wall lipoglycans from PI. In these compounds the lipid moieties which are attached to the PI act as anchors in the cell envelope.

PI-containing molecules have been shown to be essential for growth of the fast-growing species Mycobacterium smegmatis, as mutants lacking PI synthase are not viable [PMID 10889206]. In most other eubacteria inositol compounds (small soluble molecules or lipids) are undetected or represent very minor components. Earlier work found that various strains of Escherichia coli, Salmonella enterica enterica serovar Typhimurium and Pseudomonas sp. did not contain any PI [PMID 4552305, 844323]. Later work discovered readily measurable amounts of PI and PI synthase in Pseudomonas syringae, Pantoea agglomerans, and Ice+ strains of Escherichia coli (these are strains that promote ice-nucleation) [PMID 1848220]. However, phosphatidylinositol in these Escherichia coli strains represents less than 0.01% of total phospholipid in the cells [PMID 1848220].

In all myo-inositol-producing organisms studied to date myo-inositol is produced via dephosphorylation of L-myo-inositol 1-phosphate, which is generated from glucose 6-phosphate in a rate-limiting step by L-myo-inositol 1-phosphate synthase (MIPS).

Reactions in order:
1. D-glucopyranose 6-phosphate => 1D-myo-inositol 3-monophosphate (EC 5.5.1.4; MYO-INOSITOL-1-PHOSPHATE-SYNTHASE-RXN)
   enzyme: inositol-1-phosphate synthase [Archaeoglobus fulgidus], encoded by AF1794 (O28480); activated by Zn2+ (allosteric), Mn2+ (allosteric)
   enzyme: inositol-1-phosphate synthase [Mycobacterium tuberculosis], encoded by ino1 (Rv0046c)
   enzyme: 1L-inositol 1-phosphate synthase, gene not recorded (protein MIPS subunit); inhibited by 2-deoxyglucose 6-phosphate (competitive), NADH (competitive)
   enzyme: myo-inositol-3-monophosphate synthase [Zea mays], encoded by MIPS (Q9FPK7)
   enzyme: inositol-3-phosphate synthase [Dictyostelium discoideum], encoded by ino1 (DDB_G0285505)
2. 1D-myo-inositol 3-monophosphate + H2O => myo-inositol + phosphate (EC 3.1.3.25; MYO-INOSITOL-1OR-4-MONOPHOSPHATASE-RXN)
   enzyme: myo-inositol-3-phosphate monophosphatase [Homo sapiens], encoded by IMPA1 (P29218); activated by Mg2+
   enzyme: inositol monopohsphatase [Methanocaldococcus jannaschii], encoded by MJ109 (MJ0109); activated by Mg2+ (allosteric); inhibited by Li+ (allosteric)
   enzyme: inositol-1(or 4)-monophosphatase [Arabidopsis thaliana], encoded by VTC4 (At3g02870), AT1G31190 (At1g31190)
   enzyme: inositol-3-phosphate monophosphatase [Homo sapiens], encoded by IMPAD1 (Q9NX62)
   enzyme: inositol monophosphatase [Thermotoga maritima], encoded by TM1415 (TM_1415); activated by Mg2+ (allosteric); inhibited by Li+ (allosteric)
   enzyme: myo-inositol 3-phosphate monophosphatase [Arabidopsis thaliana], encoded by HISN7 (At4g39120)
   enzyme: myo-inositol-3-phosphate monophosphatase [Homo sapiens], encoded by IMPA2 (O14732)

Genes (11): AF1794, ino1, MIPS, IMPA1, MJ109, VTC4, IMPAD1, TM1415, AT1G31190, HISN7, IMPA2
